MEP pathway in B
Enhanced C30 carotenoid production in Bacillus subtilis by systematic overexpression of MEP pathway genes. Dan Xue, et al. Appl Microbiol Biotechnol. 2015;99(14):5907-5915. PMC4480331, F1

MEP pathway in B. subtilis. Eight enzymes are involved in the conversion of d-glyceraldehyde-3-phosphate and pyruvate to IPP and DMAPP. These two products are precursors for isoprenoid compounds such as carotenoids. Enzymes in the metabolic pathway: 1-deoxy-d-xylulose-5-phosphate synthase (Dxs), 1-deoxy-d-xylulose-5-phosphate reductoisomerase or 2-C-methyl-d-erythritol 4-phosphate synthase (Dxr, IspC), 2-C-methyl-d-erythritol 4-phosphate cytidylyltransferase (IspD), 4-(cytidine 5′-diphospho)-2-C-methyl-d-erythritol kinase (IspE), 2-C-methyl-d-erythritol 2,4-cyclodiphosphate synthase (IspF), (E)-4-hydroxy-3-methylbut-2-enyl-diphosphate synthase (IspG), 4-hydroxy-3-methylbut-2-enyl diphosphate reductase (IspH), and isopentenyl-diphosphate delta-isomerase (Idi). Intermediates in the metabolic pathway: 1-deoxy-d-xylulose 5-phosphate (DXP), 2-C-methyl-d-erythritol 4-phosphate (MEP), 4-(cytidine 5′-diphospho)-2-C-methyl-d-erythritol (CDP-ME), 2-phospho-4-(cytidine 5′-diphospho)-2-C-methyl-d-erythritol (CDP-MEP), 2-C-methyl-d-erythritol 2,4-cyclodiphosphate (MEC), (E)-4-hydroxy-3-methylbut-2-en-1-yl diphosphate (HMBPP), isopentenyl diphosphate (IPP), and dimethylallyl diphosphate (DMAPP)

Possible Homo sapiens genes, matched automatically to the figure's text: CCL28, OFCC1
